Regulated operon: mreBCD-minCD
Species: Bacillus subtilis 168
Database: DBTBS 4.1

Genes; Synonyms; Direction; Genome position; function, COG ID and conserved groups, where given
mreB; divIVB; -; 2860735..2861748; COG1077D; mreB-BAC mreB-CLO mreB-LAB x0825-STA
mreC; -; 2859832..2860704; COG1792M; x0171-STA
mreD; rodB; -; 2859317..2859835; COG2891M
minC; -; 2858584..2859264; COG0850D
minD; divIVB1; -; 2857776..2858582; COG2894D
Operon evidence: integrative plasmids
Reference: Varley AW & Stewart GC (1992), Lee S & Price CW (1993), Cutting S, et al. (1991)
Comments: Internal promoter in front of minC. The downstream gene spoIVFA most likely belongs to a different operon. However, this was not verified experimentally.
Binding factor
Regulation; Location; Absolute position; Binding seq.(cis-element); Experimental evidence
SigH; Promoter; ND; 2859279..2859320; GTAAAAAGGATTTTATCTTTTTTTGACGAAATGAGTATGTTG
Lee S & Price CW (1993): RG
Terminator sequence; Absolute position; Position from stop codon; Free energy [kcal/mol]
Downstream of
AAGAATCTGACAAAGCATATGCTGTGTCAGGTTTTTTTTGTTTTT >>>>>>>>>>> <<<<<<<<<<<
minD
